Butylated Hydroxytoluene
Oryctolagus cuniculus, Comparative Toxicogenomics Database, MeSH D002084

Butylated Hydroxytoluene analog results in increased activity of protein:
- ALOX15 (PMID 7811748)

Butylated Hydroxytoluene binds to protein:
- CYP2B4 (PMID 18311926)

Interactions in context:
- CYP2B4 protein binds to and results in increased metabolism of Butylated Hydroxytoluene (PMID 18700729)
- Butylated Hydroxytoluene inhibits the reaction [Tyramine results in increased activity of MAPK1 protein] (PMID 17561096)
- Butylated Hydroxytoluene inhibits the reaction [tert-Butylhydroperoxide results in decreased activity of PNPLA8 protein] (PMID 15153555)
- Butylated Hydroxytoluene inhibits the reaction [Tyramine results in increased activity of SMPD3 protein] (PMID 17561096)
